NAD(+) biosynthesis in Xanthomonas citri pv. citri (strain 306)

Class: Cofactor biosynthesis

Sub-pathway: nicotinate D-ribonucleotide from nicotinate
Step 1 of 1: Nicotinate phosphoribosyltransferase, gene pncB (XAC3521), UniProt Q8PGU5, EC 6.3.4.21
  5-phospho-alpha-D-ribose 1-diphosphate + nicotinate + ATP + H2O = nicotinate beta-D-ribonucleotide + ADP + phosphate + diphosphate [RHEA:36163]
  Evidence for the pathway: by sequence model

Sub-pathway: quinolinate from L-kynurenine
Step 1 of 3: Kynurenine 3-monooxygenase, gene kmo (XAC1600), UniProt Q8PM34, EC 1.14.13.9
  L-kynurenine + NADPH + O2 + H(+) = 3-hydroxy-L-kynurenine + NADP(+) + H2O [RHEA:20545]
  Cofactors: FAD
  Evidence for the pathway: by sequence model
Step 2 of 3: Kynureninase, gene kynU (XAC1601), UniProt Q8PM33, EC 3.7.1.3
  L-kynurenine + H2O = anthranilate + L-alanine + H(+) [RHEA:16813]
  3-hydroxy-L-kynurenine + H2O = 3-hydroxyanthranilate + L-alanine + H(+) [RHEA:25143]
  Cofactors: pyridoxal 5'-phosphate
  Evidence for the pathway: by sequence model
Step 3 of 3: 3-hydroxyanthranilate 3,4-dioxygenase, gene nbaC (XAC1603), UniProt Q8PM31, EC 1.13.11.6
  3-hydroxyanthranilate + O2 = (2Z,4Z)-2-amino-3-carboxymuconate 6-semialdehyde [RHEA:17953]
  Cofactors: Fe(2+)
  Function: Catalyzes the oxidative ring opening of 3-hydroxyanthranilate to 2-amino-3-carboxymuconate semialdehyde, which spontaneously cyclizes to quinolinate.
  Evidence for the pathway: by sequence model
